A glycan

Properties:
  Mass: 1520.4
  Composition: (GlcNAc)5 (Man)3

The glycan described above: (GlcNAc)5 (Man)3
KEGG glycan G05541

Cross-references:
  CCSD
  GlyTouCan: G93646CO
  JCGGDB: JCGG-STR011744
